Organism: Homo sapiens
EC: 2.7.7.49, 3.1.26.4
Specific function: Early post-infection, the reverse transcriptase converts the viral RNA genome into double-stranded viral DNA. The RNase H domain of the reverse transcriptase performs two functions. It degrades the RNA template and specifically removes the RNA primer from the RNA/DNA hybrid. Following nuclear import, the integrase catalyzes the insertion of the linear, double-stranded viral DNA into the host cell chromosome. Endogenous Pol proteins may have kept, lost or modified their original function during evolution.
Domains: GP41 (PF00517)

Reactions
Deoxynucleoside triphosphate + DNA(n) = Pyrophosphate + DNA(n + 1) (experimental data)

Associated metabolites
Pyrophosphate

Gene Ontology
Biological process: nucleic acid phosphodiester bond hydrolysis; RNA-dependent DNA replication; DNA integration; DNA recombination
Cellular component: viral envelope
Molecular function: ribonuclease H activity; RNA-directed DNA polymerase activity; structural molecule activity; DNA binding; RNA binding; zinc ion binding; metal ion binding

Protein: HERV-K_1q22 provirus ancestral Pol protein (gene ERVK-7, UniProt P63135, HMDBP11885); also called HERV-K(III) Pol protein, HERV-K102 Pol protein